Pathway: LIF in PDAC
Organism: Homo sapiens
SIGNOR pathway: SIGNOR-LIP

Causal relations, from stimulus to outcome:
- LIF (Leukemia inhibitory factor) [extracellular] up-regulates LIFR [receptor] by binding.
  Evidence (PMID 16051226; Homo sapiens): Lif binds at low-affinity to lifr, the structure of which is closely related to that of gp130 (42). Lifr then becomes heterodimerized with gp130 to form the high-affinity and signaling-competent complex (43). Osm utilizes this type of heterodimer, i.e. the lifr/gp130 complex (43, 44).
- CNTF (Ciliary neurotrophic factor) [extracellular] up-regulates LIFR [receptor] by binding.
  Evidence (PMID 10966616; Homo sapiens): Ciliary neurotrophic factor (cntf) is a cytokine supporting the differentiation and survival of various cell types in the peripheral and central nervous systems. Its receptor complex consists of a non-signaling alpha chain, cntfr, and two signaling beta chains, gp130 and the leukemia inhibitory factor receptor (lifr)
- Activated PSC (phenotype) [extracellular] up-regulates LIF [extracellular].
  Evidence (PMID 30996350; Homo sapiens, pancreatic cancer cell): We reveal that leukemia inhibitory factor (LIF) is a key paracrine factor from activated PSCs acting on cancer cells.
- mifepristone (chemical) down-regulates the activity of LIFR [receptor] by chemical modification.
  Evidence (PMID 36359879; Homo sapiens, pancreatic cancer cell): In conclusion, we identified a LIF/LIFR pathway that promotes/maintains oncogenicity in PDAC cell lines. Using docking and pharmacological experiments, we have shown that mifepristone, a clinically approved anti-steroidal agent, functions as a LIFR antagonist, directly binding the LIFR complex and preventing its activation in PDAC cell lines. Present results support the repositioning of mifepristone in the treatment of LIFR expressing PDAC.
- SOCS1 (Suppressor of cytokine signaling 1) down-regulates JAK1 by binding.
  Evidence (PMID 23663276; Homo sapiens): Socs1 and socs3 target jak1 and gp130, respectively, near the plasma membrane to prevent cytoplasmic stats from being activated, whereas pias1 principally targets activated stat1 in the cell nucleus and prevents it from binding to dna.
- FAM3C (Protein FAM3C) up-regulates the activity of LIFR [receptor] by binding.
  Evidence (PMID 35680099; Homo sapiens, pancreatic cancer cell): Interleukin-like EMT inducer (ILEI) a cytokine from the FAM3 family, also functions as a ligand for LIFR-gp130 heterodimer and mediates intracellular signal through STAT activation.
- LIFR (Leukemia inhibitory factor receptor) [receptor] up-regulates IL6ST [receptor] by binding.
  Evidence (PMID 24710148; Homo sapiens): The binding of lif to the lifr induces its heterodimerization with gp130. The formation of this complex results in the activation of the receptor-associated janus kinases (jaks), in the phosphorylation of receptor docking sites, and finally in the recruitment of src homology-2 (sh2) domain containing proteins such as stat3 (signal transducer and activator of transcription 3).
- JAK1 (Tyrosine-protein kinase JAK1) up-regulates the activity of PTPN11 by phosphorylation at Tyr327 (NSKPKKSyIATQGCL), Tyr304 (PNEPVSDyINANIIM).
  Evidence (PMID 8995399; Chlorocebus aethiops): Tyrosine residues 304 and 327 in shp-2 are phosphorylated by jaks, and phosphorylated shp-2 can associate with the downstream adapter protein grb2
  Evidence (PMID 8995399; Chlorocebus aethiops): Tyrosine residues 304 and 327 in shp-2 are phosphorylated by jaks, and phosphorylated shp-2 can associate with the downstream adapter protein grb2.
- JAK1 up-regulates the activity of STAT3 by phosphorylation at Tyr705 (DPGSAAPyLKTKFIC).
  Evidence (PMID 19723038; Homo sapiens): The activation of stat-3 is regulated by phosphorylation of tyrosine 705 by receptor and nonreceptor protein tyrosine kinases. These include epidermal growth factor receptor (egfr) kinase, src, janus-activated kinases (jak), and extracellular signal-regulated kinase (erk).
- IL6ST (Interleukin-6 receptor subunit beta) [receptor] up-regulates JAK1.
  Evidence (PMID 23663276; Homo sapiens, muscle, skeletal muscle): Il-6 family members typically signal through the common gp130 receptor, with the janus kinase/signal transducer and activator of transcription (jak/stat) pathway being the major intracellular mediator of their effects.
- IL6ST [receptor] up-regulates the activity of YES1 by phosphorylation.
  Evidence (PMID 31296870; Homo sapiens, pancreatic cancer cell): Binding of LIF to the LIFR-gp130 receptor complex has been previously shown to activate YES and YAP/TAZ-TEAD -dependent transcription, which is required to maintain self-renewal in embryonic stem cells
- STAT3 (Signal transducer and activator of transcription 3) up-regulates Epithelial-mesenchymal_transition (phenotype) (indirect).
  Evidence (PMID 26738736; Homo sapiens, fibroblast): Collectively, the activation of IL-6/STAT3 pathway contributed to the PSCs-induced EMT i
- STAT3 up-regulates PDAC-associated neural remodeling (PANR) (phenotype) (indirect).
  Evidence (PMID 29269518; Homo sapiens, pancreatic cancer cell): Pancreatic ductal adenocarcinoma (PDAC) is characterized by extensive stroma and pathogenic modifications to the peripheral nervous system that elevate metastatic capacity. In this study, we show that the IL6-related stem cell–promoting factor LIF supports PDAC-associated neural remodeling (PANR).Biological investigations showed that LIF promoted the differentiation of glial nerve sheath Schwann cells and induced their migration by activating JAK/STAT3/AKT signaling.
- STAT3 increases the expression of MYC [nuclear factor] (indirect).
  Evidence (PMID 21408055; Homo sapiens, skeletal muscle): Additionally, cMyc, a STAT3 downstream gene, was significantly up-regulated in SCs at T24 versus PRE [...]An increase in the number of cMyc+ SCs indicated that human SCs were induced to proliferate under the control of STAT3 signaling.
- PTPN11 (Tyrosine-protein phosphatase non-receptor type 11) up-regulates the activity of KRAS by dephosphorylation at Tyr32 (QNHFVDEyDPTIEDS).
  Evidence (PMID 26617336; Homo sapiens, HEK-293 cell): Here we identify SHP2 as the ubiquitously expressed tyrosine phosphatase that preferentially binds to and dephosphorylates Ras to increase its association with Raf and activate downstream proliferative Ras/ERK/MAPK signalling.
- KRAS (GTPase KRas) up-regulates PI3K (complex) by binding.
  Evidence (PMID 21779497; Homo sapiens): Grb2 binds and activates sos, which then activates ras, and this activates p110 independently of p85./it was also described that ras interacts with pi3k in a direct manner./lysine residue 227 is essential for the interaction of ras with pi3k phosphatidylinositol 3-kinase (pi3k) is one of the main effector pathways of ras, regulating cell growth, cell cycle entry, cell survival, cytoskeleton reorganization, and metabolism.
- YES1 (Tyrosine-protein kinase Yes) up-regulates the activity of YAP1 [nuclear factor] by phosphorylation at Tyr391 (PFLNSGTyHSRDEST).
  Evidence (PMID 35041461; Homo sapiens, hepatoma cell line): Yes directly phosphorylates YAP and TAZ, resulting in their increased nuclear localization and transcriptional activity.Analysis by mass spectrometry identified Tyr391 and Tyr407 as the two phosphorylation sites of YAP, whereas Tyr305 was the sole phosphorylated residue of TAZ (Fig. 5F and fig. S4, A to C).
- MYC (Myc proto-oncogene protein) [nuclear factor] up-regulates Proliferation (phenotype) (indirect).
  Evidence (PMID 21408055; Homo sapiens, skeletal muscle): We have demonstrated that following muscle damage, phosphorylated STAT3 (p-STAT3) in SCs increases early (within one hour), inducing downstream target genes (i.e. GP130 and SOCS3), which further regulate the increase in STAT3 production and response (as induced via IL-6), leading to increased cMyc expression, which drives cell proliferation
- PI3K (complex: PIK3R1, PIK3CA) up-regulates the quantity of PIP3 (small molecule) [receptor] by chemical modification.
  Evidence (PMID 24647478; Homo sapiens): Stimulation of tyrosine kinase receptors initiates a signaling cascade that activates pi3k. Activated pi3k uses pip2 to generate pip3, 24647478
- YAP1 (Transcriptional coactivator YAP1) [nuclear factor] up-regulates Proliferation (phenotype) (indirect).
  Evidence (PMID 23075495; Homo sapiens): Yap and taz are two main downstream effectors of the hippo pathway, and they function as transcription co-activators to promote cell proliferation and inhibit apoptosis.
- YAP1 [nuclear factor] up-regulates the activity of TEAD (protein family) [nuclear factor] by binding.
  Evidence (PMID 23431053; Homo sapiens): YAP/TAZ do not contain intrinsic DNA-binding domains but instead bind to the promoters of target genes by interacting with DNA-binding transcription factors. YAP/TAZ mainly bind to the transcription factors TEAD1–4 to regulate genes involved in cell proliferation and cell death
- YAP1 [nuclear factor] down-regulates Apoptosis (phenotype) (indirect).
  Evidence (PMID 23075495; Homo sapiens): Yap and taz are two main downstream effectors of the hippo pathway, and they function as transcription co-activators to promote cell proliferation and inhibit apoptosis.
- PIP3 (small molecule) [receptor] up-regulates the activity of AKT (protein family) by relocalization.
  Evidence (PMID 23633519; Homo sapiens, prostate gland cancer cell): Akt is a serine-threonine protein kinase that plays important roles in cell growth, proliferation and apoptosis. It is activated after binding to phosphatidylinositol phosphates pips) with phosphate groups at positions 3,4 and 3,4,5 on the inositol ring.
- PIP3 (small molecule) [receptor] up-regulates the activity of mTORC2 (complex) by chemical activation.
  Evidence (PMID 26293922; Homo sapiens): PtdIns(3,4,5)P3, but not other PtdInsPn species, interacts with SIN1-PH to release its inhibition on the mTOR kinase domain, thereby triggering mTORC2 activation
- TEAD (protein family: TEAD1, TEAD4, TEAD2, TEAD3) [nuclear factor] increases the expression of CNTF [extracellular] by transcriptional regulation.
  Evidence (PMID 31296870; Homo sapiens, pancreatic cancer cell): In this model, treatment with LIF, but not IL-6, significantly elevated YAP/TAZ-TEAD transcriptional activity and sequentially increased expression of YAP1-targeted genes, CNTF and ANKRD at mRNA, in human PDAC cells
- mTORC2 (complex: MTOR, EEF1A1, PRR5, RICTOR, DEPTOR, MLST8) up-regulates MYC [nuclear factor] (indirect).
  Evidence (PMID 24856037; Homo sapiens): MTORC1 and mTORC2 converge on c-Myc to control metabolic reprogramming in cancer. mTORC1 and mTORC2 conspire to link growth factor receptor–PI3K signaling with c-Myc-dependent metabolic reprogramming by controlling both c-Myc levels and activity
- mTORC2 (complex) up-regulates the activity of YAP1 [nuclear factor] by phosphorylation at Ser436 (INQSTLPsQQNRFPD).
  Evidence (PMID 34343821; Homo sapiens, U-87MG cell): Here we report the ability of mTORC2 to directly phosphorylate YAP at serine 436 (Ser436) positively regulating YAP activity.
- AKT (protein family: AKT1, AKT2, AKT3) up-regulates PDAC-associated neural remodeling (PANR) (phenotype) (indirect).
  Evidence (PMID 29269518; Homo sapiens, pancreatic cancer cell): Pancreatic ductal adenocarcinoma (PDAC) is characterized by extensive stroma and pathogenic modifications to the peripheral nervous system that elevate metastatic capacity. In this study, we show that the IL6-related stem cell–promoting factor LIF supports PDAC-associated neural remodeling (PANR).Biological investigations showed that LIF promoted the differentiation of glial nerve sheath Schwann cells and induced their migration by activating JAK/STAT3/AKT signaling.
- AKT (protein family) up-regulates the activity of MDM2 by phosphorylation at Ser166 (SSRRRAIsETEENSD).
  Evidence (PMID 15169778; Homo sapiens): Stabilization of mdm2 via decreased ubiquitination is mediated by protein kinase b/akt-dependent phosphorylation.
- AKT (protein family) down-regulates BRAF by phosphorylation at Ser364 (FGQRDRSsSAPNVHI).
  Evidence (PMID 10869359; Homo sapiens): We show that phosphorylation of b-raf by akt occurs at multiple residues within its amino terminal regulatory domain, at both the conserved and unique phosphorylation sites. Akt phosphorylated b-raf on s364 and s428 to inactivate its kinase activity b-raf contains three akt consensus sites, table i. One site, ser364 is conserved with c-raf;however, two sites, ser428 and thr439, are unique to b-raf
- BRAF (Serine/threonine-protein kinase B-raf) up-regulates the activity of MEK1/2 (protein family) by phosphorylation.
  Evidence (PMID 8131746; Mus musculus): Activation of mek family kinases requires phosphorylation of two conserved ser/thr residueserine residues 218 and 222 of human mek1 are the primary sites for phosphorylation by c-raf.
  Evidence (PMID 8413257; in vitro): Raf-1 phosphorylation of MEK activated it, as judged by its ability to stimulate the phosphorylation of myelin basic protein by glutathione S-transferase-ERK1.
- MDM2 (E3 ubiquitin-protein ligase Mdm2) down-regulates the activity of TP73 [nuclear factor] by binding.
  Evidence (PMID 17700533; Homo sapiens): Since HDM2, a key negative regulator of p53, also binds to and inhibits p73, we asked whether p73 could mediate Nutlin-3-induced apoptosis.
- MEK1/2 (protein family: MAP2K2, MAP2K1) up-regulates ERK1/2 (protein family) by phosphorylation.
  Evidence (PMID 11971971; Homo sapiens): Mapk1 is phosphorylated by map2k1/mek1 and map2k2/mek2 on thr-185 and tyr-187 in response to external stimuli like insulin or ngf. Both phosphorylations are required for activity.
- TP73 (Tumor protein p73) [nuclear factor] up-regulates Apoptosis (phenotype) (indirect).
  Evidence (PMID 17700533; Homo sapiens): Like p53, its homolog p73 transactivates proapoptotic genes and induces cell death.
- ERK1/2 (protein family: MAPK3, MAPK1) up-regulates Proliferation (phenotype) (indirect).
  Evidence (PMID 19819937; Homo sapiens): In addition to the JAK2–STAT5 pathway, the Ras GTPase–extracellular signal-regulated kinase (Ras–ERK) pathway has also been implicated in signaling of IL-5 and is important for IL-5-dependent cell survival, proliferation and differentiation of eosinophils.

Genes: AKT1, AKT2, AKT3, BRAF, CNTF, DEPTOR, EEF1A1, FAM3C, IL6ST, JAK1, KRAS, LIF, LIFR, MAP2K1, MAP2K2, MAPK1, MAPK3, MDM2, MLST8, MTOR, MYC, PIK3CA, PIK3R1, PRR5, PTPN11, RICTOR, SOCS1, STAT3, TEAD1, TEAD2, TEAD3, TEAD4, TP73, YAP1, YES1